Possible Homo sapiens genes, matched automatically to the figure's text: CREM, ATF2, CAMK2B, CREB3L4, BDNF, GRIN2B, GRIN2C, GRIN2D, ATF1, CREB1, CREB3L2, GRIN3A, CREB3, GRIN2A, CREB5, CREB3L1, GRIN3B, CREB3L3, GRIN1

Caption: Potential therapeutic mechanisms for high-frequency repetitive magnetic stimulation (rMS) in both undifferentiated and differentiated Neuro-2a cells. The long-term potentiation pathway was confirmed to be an enriched relevant Kyoto Encyclopedia of Genes and Genomes pathway in high-frequency rMS stimulation in both undifferentiated and differentiated Neuro-2a cells. In addition, high-frequency rMS can activate the Ca2+–calmodulin-dependent protein kinase II (CaMKII)–cAMP-response element-binding protein (CREB) signaling pathway. In addition, phospho-CREB and brain-derived neurotrophic factor (BDNF) expression was increased via activation of the Ca2+–CaMKII–CREB signaling pathway in both undifferentiated and differentiated Neuro-2a cells. NMDAR, N-methyl-d-aspartate receptors; CaMKII, Ca2+–calmodulin-dependent protein kinase II; CREB, cAMP-response element-binding protein; CRE, cAMP-response element; BDNF, brain-derived neurotrophic factor.
Paper: High-Frequency Repetitive Magnetic Stimulation Enhances the Expression of Brain-Derived Neurotrophic Factor Through Activation of Ca2+–Calmodulin-Dependent Protein Kinase II–cAMP-Response Element-Binding Protein Pathway. Ahreum Baek, et al. Front Neurol. 2018;9:285. PMC5949612, Figure 6
Pathway figure: Therapeutic mechanisms for high-frequency repetitive magnetic stimulation (rMS) in both undifferentiated and differentiated Neuro-2a cells
